Streptozocin (part 10 of 25)
Rattus norvegicus, Comparative Toxicogenomics Database, MeSH D013311

- [Telmisartan co-treated with Aspirin] inhibits the reaction [Streptozocin results in increased expression of PTGS2 protein] (PMID 20223228)
- Zinc inhibits the reaction [Streptozocin results in increased expression of PTGS2 mRNA] (PMID 31009641)
- [Streptozocin co-treated with Dietary Fats] results in decreased expression of PTPRD mRNA (PMID 20665664)
- [Streptozocin co-treated with Dietary Fats] results in decreased expression of PTPRM mRNA (PMID 20665664)
- [Streptozocin co-treated with Dietary Fats] results in decreased expression of PTPRT mRNA (PMID 20665664)
- Allopurinol inhibits the reaction [Streptozocin results in increased expression of PYCARD mRNA] (PMID 23647015)
- Allopurinol inhibits the reaction [Streptozocin results in increased expression of PYCARD protein] (PMID 23647015)
- palbinone inhibits the reaction [Streptozocin results in increased expression of PYCARD protein] (PMID 32202043)
- Quercetin inhibits the reaction [Streptozocin results in increased expression of PYCARD mRNA] (PMID 23647015)
- Quercetin inhibits the reaction [Streptozocin results in increased expression of PYCARD protein] (PMID 23647015)
- Resveratrol inhibits the reaction [[Streptozocin co-treated with Niacinamide] affects the activity of PYGL protein] (PMID 19059388)
- [Streptozocin co-treated with Niacinamide] affects the activity of PYGL protein (PMID 19059388)
- Plant Extracts inhibits the reaction [Streptozocin results in decreased activity of PYGM protein] (PMID 26616445)
- Polysaccharides inhibits the reaction [Streptozocin results in decreased activity of PYGM protein] (PMID 26616445)
- Trientine inhibits the reaction [Streptozocin results in increased expression of PYROXD2 protein] (PMID 19634143)
- Atorvastatin inhibits the reaction [Streptozocin results in increased activity of RAC1 protein] (PMID 17589825)
- [Resveratrol co-treated with Streptozocin] results in increased expression of RAC2 mRNA (PMID 25905778)
- manumycin inhibits the reaction [Streptozocin results in increased expression of RAF1 protein] (PMID 18569938)
- Simvastatin inhibits the reaction [Streptozocin results in increased expression of RAF1 protein] (PMID 18569938)
- xanthoceraside inhibits the reaction [Streptozocin results in decreased expression of RAF1 protein] (PMID 23562514)
- [Resveratrol co-treated with Streptozocin] results in increased expression of RASGRP2 mRNA (PMID 25905778)
- Berberine inhibits the reaction [[Dietary Fats co-treated with Streptozocin] results in increased secretion of RBP4 protein] (PMID 19080170)
- cinnamaldehyde inhibits the reaction [[Dietary Fats co-treated with Streptozocin] results in increased secretion of RBP4 protein] (PMID 19080170)
- [Dietary Fats co-treated with Streptozocin] results in increased secretion of RBP4 protein (PMID 19080170)
- Metformin inhibits the reaction [[Dietary Fats co-treated with Streptozocin] results in increased secretion of RBP4 protein] (PMID 19080170)
- [Resveratrol co-treated with Streptozocin] results in decreased expression of RDH2 mRNA (PMID 25905778)
- Streptozocin affects the localization of and results in increased activity of REL protein (PMID 19002579)
- 3,3',4,5'-tetrahydroxystilbene inhibits the reaction [Streptozocin results in increased expression of RELA mRNA] (PMID 31323227)
- 7,3'-dihydroxy-4'-methoxyisoflavone inhibits the reaction [[Dietary Fats co-treated with Streptozocin] results in increased expression of RELA protein] (PMID 31726037)
- AC3056 inhibits the reaction [Streptozocin results in increased expression of RELA protein] (PMID 19040617)
- Angiotensin Receptor Antagonists inhibits the reaction [Streptozocin results in increased expression of RELA protein] (PMID 20424485)
- arjunolic acid inhibits the reaction [Streptozocin results in increased expression of RELA protein] (PMID 19133311, 19682444)
- arjunolic acid inhibits the reaction [Streptozocin results in increased phosphorylation of RELA protein] (PMID 20053369)
- Aspirin inhibits the reaction [Streptozocin results in increased expression of RELA protein] (PMID 20223228)
- benazepril inhibits the reaction [Streptozocin results in increased expression of RELA mRNA] (PMID 17900838)
- bisacurone inhibits the reaction [[Dietary Sugars co-treated with Dietary Fats co-treated with Streptozocin] results in increased expression of RELA protein] (PMID 36510688)
- bisphenol A diglycidyl ether inhibits the reaction [Calcitriol inhibits the reaction [Streptozocin results in increased expression of and results in decreased phosphorylation of RELA protein]] (PMID 29953732)
- Calcitriol inhibits the reaction [Streptozocin results in increased expression of and results in decreased phosphorylation of RELA protein] (PMID 29953732)
- chromium mesoporphyrin inhibits the reaction [Hemin inhibits the reaction [Streptozocin results in increased expression of RELA mRNA]] (PMID 19190261)
- crocin inhibits the reaction [Streptozocin results in increased expression of RELA protein] (PMID 29409856)
- Curcumin inhibits the reaction [Streptozocin affects the localization of RELA protein] (PMID 25541178)
- [Dietary Fats co-treated with Streptozocin] results in increased expression of RELA protein (PMID 31726037)
- [Dietary Sugars co-treated with Dietary Fats co-treated with Streptozocin] results in increased expression of RELA protein (PMID 36510688)
- Diosgenin inhibits the reaction [Streptozocin results in increased expression of RELA mRNA] (PMID 35305976)
- Drugs, Chinese Herbal inhibits the reaction [Streptozocin results in increased expression of RELA mRNA] (PMID 17900838)
- Ellagic Acid inhibits the reaction [[Streptozocin co-treated with Dietary Fats] results in increased expression of RELA protein] (PMID 24877639)
- fasudil inhibits the reaction [Streptozocin results in increased expression of and affects the localization of RELA protein] (PMID 23376009)
- Gallic Acid inhibits the reaction [[Streptozocin co-treated with Dietary Fats] results in increased expression of RELA protein] (PMID 26341651)
- Gliclazide inhibits the reaction [[Niacinamide co-treated with Streptozocin] results in increased expression of RELA protein] (PMID 20307516)
- Gliclazide inhibits the reaction [[Streptozocin co-treated with Niacinamide] results in increased expression of RELA protein] (PMID 21439372)
- Gliclazide inhibits the reaction [Streptozocin results in increased expression of RELA protein] (PMID 20643114)
- Glyburide inhibits the reaction [[Dietary Sugars co-treated with Dietary Fats co-treated with Streptozocin] results in increased expression of RELA protein] (PMID 36510688)
- Glyburide inhibits the reaction [Streptozocin results in increased expression of RELA mRNA] (PMID 33724628)
- Glyburide inhibits the reaction [Streptozocin results in increased expression of RELA protein] (PMID 36504472)
- Hemin inhibits the reaction [Streptozocin results in increased expression of RELA mRNA] (PMID 19190261)
- mangiferin inhibits the reaction [Streptozocin results in increased expression of RELA mRNA] (PMID 37044004)
- [Niacinamide co-treated with Streptozocin] results in increased expression of RELA protein (PMID 20307516)
- nifuroxazide inhibits the reaction [Streptozocin results in increased localization of RELA protein] (PMID 29606028)
- Phycocyanin inhibits the reaction [Streptozocin results in increased expression of RELA protein] (PMID 32805344)
- pinitol inhibits the reaction [Streptozocin results in increased expression of RELA protein] (PMID 20643114)
- Pioglitazone inhibits the reaction [Streptozocin results in increased expression of RELA mRNA] (PMID 37044004)
- piperlongumine inhibits the reaction [Streptozocin results in increased expression of RELA mRNA] (PMID 33724628)
- Plant Extracts inhibits the reaction [Streptozocin results in increased expression of RELA protein] (PMID 19123331)
- Resveratrol inhibits the reaction [[Niacinamide co-treated with Streptozocin] results in increased expression of RELA protein] (PMID 20307516)
- Resveratrol inhibits the reaction [[Streptozocin co-treated with Niacinamide] results in increased activity of RELA protein] (PMID 23406761)
- Resveratrol inhibits the reaction [[Streptozocin co-treated with Niacinamide] results in increased expression of RELA protein] (PMID 21439372)
- Rivastigmine inhibits the reaction [Streptozocin results in increased expression of RELA protein] (PMID 32805344)
- Streptozocin affects the localization of and results in decreased activity of RELA protein (PMID 19002579)
- [Streptozocin co-treated with Dietary Fats] results in increased expression of RELA protein (PMID 24877639, 26341651)
- [Streptozocin co-treated with Niacinamide] results in increased activity of RELA protein (PMID 23406761)
- [Streptozocin co-treated with Niacinamide] results in increased expression of RELA protein (PMID 21439372)
- Streptozocin results in increased expression of and affects the localization of RELA protein (PMID 23376009)
- Streptozocin results in increased expression of and results in decreased phosphorylation of RELA protein (PMID 29953732)
- Streptozocin results in increased expression of and results in increased phosphorylation of RELA protein (PMID 35442559)
- STUB1 inhibits the reaction [Streptozocin results in increased phosphorylation of RELA protein] (PMID 35442559)
- [Telmisartan co-treated with Aspirin] inhibits the reaction [Streptozocin results in increased expression of RELA protein] (PMID 20223228)
- Tropisetron inhibits the reaction [Streptozocin results in increased expression of RELA protein] (PMID 36504472)
- Wortmannin inhibits the reaction [Phycocyanin inhibits the reaction [Streptozocin results in increased expression of RELA protein]] (PMID 32805344)
- Zinc inhibits the reaction [Streptozocin results in increased expression of RELA mRNA] (PMID 31009641)
- Resveratrol inhibits the reaction [Streptozocin results in increased expression of RETN protein] (PMID 26071184)
- Diosgenin inhibits the reaction [Streptozocin results in increased expression of RHBDF2 mRNA] (PMID 35305976)
- Diosgenin inhibits the reaction [Streptozocin results in increased expression of RHBDF2 protein] (PMID 35305976)
- Atorvastatin inhibits the reaction [Streptozocin results in increased activity of RHOA protein] (PMID 17589825)
- Ramipril inhibits the reaction [Streptozocin results in increased expression of RHOA protein] (PMID 31062909)
- [Resveratrol co-treated with Ramipril] inhibits the reaction [Streptozocin results in increased expression of RHOA protein] (PMID 31062909)
- [Streptozocin co-treated with Dietary Fats] results in increased expression of RNF2 mRNA (PMID 28946194)
- fasudil inhibits the reaction [Streptozocin results in increased activity of ROCK1 protein] (PMID 23376009)
- fasudil inhibits the reaction [Streptozocin results in increased expression of ROCK1 mRNA] (PMID 22429817)
- Ramipril inhibits the reaction [Streptozocin results in increased expression of ROCK2 protein] (PMID 31062909)
- [Resveratrol co-treated with Ramipril] inhibits the reaction [Streptozocin results in increased expression of ROCK2 protein] (PMID 31062909)
- Resveratrol inhibits the reaction [Streptozocin results in increased expression of ROCK2 protein] (PMID 31062909)
- vanadyl sulfate inhibits the reaction [Streptozocin results in increased expression of RPL18A mRNA] (PMID 16684804)
- [Resveratrol co-treated with Streptozocin] results in increased expression of RPRM mRNA (PMID 25905778)
- vanadyl sulfate inhibits the reaction [Streptozocin results in increased expression of RPS3 mRNA] (PMID 16684804)
- vanadyl sulfate inhibits the reaction [Streptozocin results in increased expression of RRAD mRNA] (PMID 16684804)
- [Resveratrol co-treated with Streptozocin] results in increased expression of RT1-DMA mRNA (PMID 25905778)
- [Resveratrol co-treated with Streptozocin] results in increased expression of RT1-DMB mRNA (PMID 25905778)
- Triterpenes inhibits the reaction [Streptozocin results in decreased expression of RYR2 mRNA] (PMID 19000375)
- [Resveratrol co-treated with Streptozocin] results in increased expression of S100A6 mRNA (PMID 25905778)
- [Resveratrol co-treated with Streptozocin] results in increased expression of S100A9 mRNA (PMID 25905778)
- pimagedine inhibits the reaction [Streptozocin results in decreased expression of S100B protein] (PMID 19494442)
- pimagedine inhibits the reaction [Streptozocin results in increased expression of S100B protein] (PMID 19494442)
- nuciferine inhibits the reaction [Streptozocin results in increased expression of SCD mRNA] (PMID 33817209)
- [Dietary Fats affects the susceptibility to Streptozocin] which results in decreased expression of SCD1 mRNA (PMID 35786680)
- [[Dietary Fats co-treated with Carbamazepine] affects the susceptibility to Streptozocin] which results in decreased expression of SCD1 mRNA (PMID 35786680)
- [Dietary Fats co-treated with Streptozocin co-treated with Carbamazepine] results in decreased expression of SCD1 mRNA (PMID 35786680)
- [Dietary Fats co-treated with Streptozocin] results in decreased expression of SCD1 mRNA (PMID 35786680)
- [[Streptozocin co-treated with Carbamazepine] affects the susceptibility to Dietary Fats] which results in decreased expression of SCD1 mRNA (PMID 35786680)
- Trientine inhibits the reaction [Streptozocin results in increased expression of SDHA protein] (PMID 19634143, 21136691)
- Trientine inhibits the reaction [Streptozocin results in increased expression of SDHB protein] (PMID 19634143)
- [Resveratrol co-treated with Streptozocin] results in decreased expression of SDS mRNA (PMID 25905778)
- [Dietary Fats co-treated with Streptozocin] inhibits the reaction [Ovalbumin results in increased expression of SELP protein] (PMID 36547818)
- Metformin promotes the reaction [[Dietary Fats co-treated with Streptozocin] inhibits the reaction [Ovalbumin results in increased expression of SELP protein]] (PMID 36547818)
- [Resveratrol co-treated with Streptozocin] results in decreased expression of SERPINA6 mRNA (PMID 25905778)
- [Resveratrol co-treated with Streptozocin] results in increased expression of SERPINA7 mRNA (PMID 25905778)
- benazepril inhibits the reaction [Streptozocin results in increased expression of SERPINE1 mRNA] (PMID 15322501)
- Trientine inhibits the reaction [Streptozocin results in increased expression of SERPINE1 mRNA] (PMID 16973718)
- Zinc inhibits the reaction [Streptozocin results in increased expression of SERPINE1 protein] (PMID 19369054)
- Trientine inhibits the reaction [Streptozocin results in increased expression of SFXN1 protein] (PMID 19634143)
- [Resveratrol co-treated with Streptozocin] results in increased expression of SH3GLB1 mRNA (PMID 25905778)
- Organoselenium Compounds inhibits the reaction [Streptozocin results in decreased expression of SIRT1 protein] (PMID 25301743)
- Resveratrol inhibits the reaction [Streptozocin results in decreased expression of SIRT1 mRNA] (PMID 22733486, 24740756)
- Resveratrol inhibits the reaction [Streptozocin results in decreased expression of SIRT1 protein] (PMID 23792339, 24740756)
- [Streptozocin co-treated with bisphenol A] results in decreased expression of SIRT1 protein (PMID 35187753)
- [Streptozocin co-treated with Resveratrol co-treated with Ramipril] results in increased expression of SIRT1 protein (PMID 31062909)
- [Streptozocin co-treated with Resveratrol] results in increased expression of SIRT1 protein (PMID 31062909)
- STUB1 inhibits the reaction [Streptozocin results in decreased expression of SIRT1 protein] (PMID 35442559)
- [Resveratrol co-treated with Streptozocin] results in increased expression of SLC15A3 mRNA (PMID 25905778)
- Curcumin inhibits the reaction [Streptozocin results in decreased expression of SLC1A3 mRNA] (PMID 23267840)
- Resveratrol inhibits the reaction [Streptozocin results in decreased expression of SLC1A3 mRNA] (PMID 26677078)
- Resveratrol inhibits the reaction [Streptozocin results in decreased expression of SLC1A3 protein] (PMID 26677078)
- Trientine inhibits the reaction [Streptozocin results in decreased expression of SLC22A6 protein] (PMID 19634143)
- cobaltiprotoporphyrin inhibits the reaction [Streptozocin results in decreased expression of SLC25A1 protein] (PMID 16595661)
- tin mesoporphyrin inhibits the reaction [cobaltiprotoporphyrin inhibits the reaction [Streptozocin results in decreased expression of SLC25A1 protein]] (PMID 16595661)
- cobaltiprotoporphyrin inhibits the reaction [Streptozocin results in decreased expression of SLC25A10 protein] (PMID 16595661)
- tin mesoporphyrin inhibits the reaction [cobaltiprotoporphyrin inhibits the reaction [Streptozocin results in decreased expression of SLC25A10 protein]] (PMID 16595661)
- Trientine inhibits the reaction [Streptozocin results in increased expression of SLC25A10 protein] (PMID 19634143)
- cobaltiprotoporphyrin inhibits the reaction [Streptozocin results in decreased expression of SLC25A19 protein] (PMID 16595661)
- tin mesoporphyrin inhibits the reaction [cobaltiprotoporphyrin inhibits the reaction [Streptozocin results in decreased expression of SLC25A19 protein]] (PMID 16595661)
- cobaltiprotoporphyrin inhibits the reaction [Streptozocin results in decreased expression of SLC25A20 protein] (PMID 16595661)
- tin mesoporphyrin inhibits the reaction [cobaltiprotoporphyrin inhibits the reaction [Streptozocin results in decreased expression of SLC25A20 protein]] (PMID 16595661)
- Trientine inhibits the reaction [Streptozocin results in increased expression of SLC25A3 protein] (PMID 19634143)
- Trientine inhibits the reaction [Streptozocin results in increased expression of SLC25A5 protein] (PMID 19634143)
- vanadyl sulfate inhibits the reaction [Streptozocin results in increased expression of SLC27A1 mRNA] (PMID 16684804)
- bicalutamide promotes the reaction [[Streptozocin co-treated with Dietary Fats] results in decreased expression of SLC2A1 protein] (PMID 35151640)
- Drugs, Chinese Herbal inhibits the reaction [Streptozocin results in increased expression of SLC2A1 mRNA] (PMID 16409969)
- [Streptozocin co-treated with Dietary Fats] results in decreased expression of SLC2A1 protein (PMID 35151640)
- allyl isothiocyanate inhibits the reaction [Streptozocin promotes the reaction [Dietary Fats results in decreased expression of SLC2A2 protein]] (PMID 30927557)
- allyl methyl sulfide inhibits the reaction [Streptozocin results in decreased expression of SLC2A2 protein] (PMID 30318971)
- Curcumin inhibits the reaction [Streptozocin results in decreased expression of SLC2A2 protein] (PMID 25541178)
- [Dietary Fats co-treated with Streptozocin] results in decreased expression of SLC2A2 mRNA (PMID 35702883)
- Glyburide inhibits the reaction [Streptozocin results in decreased expression of SLC2A2 protein] (PMID 33724628)
- myricetin inhibits the reaction [[Streptozocin co-treated with Cadmium] results in decreased expression of SLC2A2 protein] (PMID 24923654)
- myrtenal inhibits the reaction [Streptozocin results in decreased expression of SLC2A2 protein] (PMID 27417257)
- piperlongumine inhibits the reaction [Streptozocin results in decreased expression of SLC2A2 protein] (PMID 33724628)
- repaglinide analog affects the reaction [[Dietary Fats co-treated with Streptozocin] results in decreased expression of SLC2A2 mRNA] (PMID 35702883)
- repaglinide inhibits the reaction [[Dietary Fats co-treated with Streptozocin] results in decreased expression of SLC2A2 mRNA] (PMID 35702883)
- SLC2A2 protein results in increased susceptibility to Streptozocin (PMID 11151762)
- [Streptozocin co-treated with Cadmium] results in decreased expression of SLC2A2 protein (PMID 24923654)
- Streptozocin promotes the reaction [Dietary Fats results in decreased expression of SLC2A2 protein] (PMID 30927557)
- Zinc inhibits the reaction [Streptozocin results in increased expression of SLC2A2 protein] (PMID 31009641)
- asiatic acid inhibits the reaction [Streptozocin results in decreased expression of SLC2A4 protein] (PMID 26286522)
- Berberine inhibits the reaction [[Dietary Fats co-treated with Streptozocin] results in decreased expression of SLC2A4 protein] (PMID 19080170)
- bis(maltolato)oxovanadium(IV) inhibits the reaction [Streptozocin results in decreased expression of SLC2A4 protein] (PMID 12083368)
- chebulagic acid inhibits the reaction [[Streptozocin co-treated with Dietary Fats] results in decreased expression of SLC2A4 protein] (PMID 34470562)
- chromium mesoporphyrin inhibits the reaction [Hemin inhibits the reaction [Streptozocin results in decreased expression of SLC2A4 protein]] (PMID 19190261)
- cinnamaldehyde inhibits the reaction [[Dietary Fats co-treated with Streptozocin] results in decreased expression of SLC2A4 protein] (PMID 19080170)
- cinnamaldehyde inhibits the reaction [Streptozocin affects the localization of SLC2A4 protein] (PMID 20363216)
- [Dietary Fats co-treated with Streptozocin co-treated with Quercetin] affects the expression of SLC2A4 mRNA (PMID 21439094)
- [Dietary Fats co-treated with Streptozocin] results in decreased expression of SLC2A4 mRNA (PMID 29614383)
- [Dietary Fats co-treated with Streptozocin] results in decreased expression of SLC2A4 protein (PMID 19080170, 29614383, 36169646)
- eupafolin inhibits the reaction [[Streptozocin co-treated with Niacinamide] results in decreased expression of SLC2A4 protein] (PMID 37566541)
- Ficusin inhibits the reaction [[Streptozocin co-treated with Dietary Fats] results in decreased expression of SLC2A4 mRNA] (PMID 27350165)
- Glyburide inhibits the reaction [Streptozocin results in decreased expression of SLC2A4 mRNA] (PMID 29223569)
- Glyburide inhibits the reaction [Streptozocin results in decreased expression of SLC2A4 protein] (PMID 26286522, 29223569, 33724628)
- Hemin inhibits the reaction [Streptozocin results in decreased expression of SLC2A4 protein] (PMID 19190261)
- mangiferin inhibits the reaction [Streptozocin results in decreased expression of SLC2A4 mRNA] (PMID 29223569)
- mangiferin inhibits the reaction [Streptozocin results in decreased expression of SLC2A4 protein] (PMID 29223569)
- Metformin inhibits the reaction [[Dietary Fats co-treated with Streptozocin] results in decreased expression of SLC2A4 protein] (PMID 19080170)
- myrtenal inhibits the reaction [Streptozocin results in decreased expression of SLC2A4 protein] (PMID 27417257)
- naloxonazine inhibits the reaction [Valsartan inhibits the reaction [Streptozocin results in decreased expression of SLC2A4 mRNA]] (PMID 17199717)
- naloxonazine inhibits the reaction [Valsartan inhibits the reaction [Streptozocin results in decreased expression of SLC2A4 protein]] (PMID 17199717)
- Naloxone inhibits the reaction [Tramadol inhibits the reaction [Streptozocin results in decreased expression of SLC2A4 protein]] (PMID 11723065)
- naringenin inhibits the reaction [Streptozocin results in decreased expression of SLC2A4 mRNA] (PMID 29223569)
- naringenin inhibits the reaction [Streptozocin results in decreased expression of SLC2A4 protein] (PMID 29223569)
- nerolidol inhibits the reaction [[Dietary Fats co-treated with Streptozocin] results in decreased expression of SLC2A4 protein] (PMID 36169646)
- Pioglitazone inhibits the reaction [[Streptozocin co-treated with Dietary Fats] results in decreased expression of SLC2A4 mRNA] (PMID 27350165)
- piperlongumine inhibits the reaction [Streptozocin results in decreased expression of SLC2A4 protein] (PMID 33724628)
- Plant Extracts inhibits the reaction [[Dietary Fats co-treated with Streptozocin] results in decreased expression of SLC2A4 mRNA] (PMID 29614383)
- Plant Extracts inhibits the reaction [[Dietary Fats co-treated with Streptozocin] results in decreased expression of SLC2A4 protein] (PMID 29614383)
- Plant Extracts inhibits the reaction [Streptozocin affects the localization of SLC2A4 protein] (PMID 24140466)
- plumbagin inhibits the reaction [Streptozocin results in decreased expression of SLC2A4 mRNA] (PMID 22960630)
- plumbagin inhibits the reaction [Streptozocin results in decreased expression of SLC2A4 protein] (PMID 22960630)
- Polysaccharides inhibits the reaction [Streptozocin results in decreased expression of SLC2A4 mRNA] (PMID 26616445)
- Polysaccharides inhibits the reaction [Streptozocin results in decreased expression of SLC2A4 protein] (PMID 26616445)
- Quercetin inhibits the reaction [[Streptozocin co-treated with Niacinamide] results in decreased expression of SLC2A4 protein] (PMID 37566541)
- Resveratrol inhibits the reaction [Streptozocin results in decreased expression of SLC2A4 protein] (PMID 18266981)
- [Streptozocin co-treated with Dietary Fats] results in decreased expression of SLC2A4 mRNA (PMID 27350165)
- [Streptozocin co-treated with Dietary Fats] results in decreased expression of SLC2A4 protein (PMID 34470562)
- [Streptozocin co-treated with Niacinamide] results in decreased expression of SLC2A4 protein (PMID 37566541)
- Tramadol inhibits the reaction [Streptozocin results in decreased expression of SLC2A4 mRNA] (PMID 11723065)
- Tramadol inhibits the reaction [Streptozocin results in decreased expression of SLC2A4 protein] (PMID 11723065)
- Valsartan inhibits the reaction [Streptozocin results in decreased expression of SLC2A4 mRNA] (PMID 12658023, 17199717)
- Valsartan inhibits the reaction [Streptozocin results in decreased expression of SLC2A4 protein] (PMID 12658023, 17199717)
- Trientine promotes the reaction [Streptozocin results in increased expression of SLC31A2 mRNA] (PMID 24927960)
- Trientine promotes the reaction [Streptozocin results in increased expression of SLC31A2 protein] (PMID 24927960)
- cobaltiprotoporphyrin inhibits the reaction [Streptozocin results in decreased expression of SLC35B2 protein] (PMID 16595661)
- tin mesoporphyrin inhibits the reaction [cobaltiprotoporphyrin inhibits the reaction [Streptozocin results in decreased expression of SLC35B2 protein]] (PMID 16595661)
- Trientine inhibits the reaction [Streptozocin results in decreased expression of SLC3A1 protein] (PMID 19634143)
- [Resveratrol co-treated with Streptozocin] results in increased expression of SLC6A6 mRNA (PMID 25905778)
- [Resveratrol co-treated with Streptozocin] results in increased expression of SLC7A7 mRNA (PMID 25905778)
- Resveratrol inhibits the reaction [Streptozocin results in increased phosphorylation of SMAD2 protein] (PMID 21300041)
- [Streptozocin co-treated with Resveratrol co-treated with Ramipril] results in decreased phosphorylation of SMAD2 protein (PMID 31062909)
- Resveratrol inhibits the reaction [Streptozocin results in increased phosphorylation of SMAD3 protein] (PMID 21300041)
- Trientine inhibits the reaction [Streptozocin results in increased expression of SMAD4 mRNA] (PMID 16973718)
- Resveratrol inhibits the reaction [[Streptozocin co-treated with Niacinamide] results in decreased expression of SNAP23 mRNA] (PMID 25999625)
- [Streptozocin co-treated with Niacinamide] results in decreased expression of SNAP23 mRNA (PMID 25999625)
- vanadyl sulfate inhibits the reaction [Streptozocin results in increased expression of SNCG mRNA] (PMID 16684804)
- Isoflurane promotes the reaction [Streptozocin results in decreased expression of SNX12 protein] (PMID 32062618)
- Rosiglitazone inhibits the reaction [Streptozocin results in decreased expression of SOCS3 protein] (PMID 21599458)
- allyl methyl sulfide inhibits the reaction [Streptozocin results in decreased activity of SOD1 protein] (PMID 30318971)
- arjunolic acid inhibits the reaction [Streptozocin results in decreased activity of SOD1 protein] (PMID 20053369)
- Dimethyl Fumarate inhibits the reaction [[Streptozocin co-treated with Dietary Fats] results in decreased expression of SOD1 protein] (PMID 36999408)
- Dronabinol promotes the reaction [[Streptozocin co-treated with Niacinamide] results in increased expression of SOD1 protein] (PMID 31081965)
- [Glyburide co-treated with Dimethyl Fumarate] inhibits the reaction [[Streptozocin co-treated with Dietary Fats] results in decreased expression of SOD1 protein] (PMID 36999408)
- Glyburide inhibits the reaction [[Streptozocin co-treated with Dietary Fats] results in decreased expression of SOD1 protein] (PMID 36999408)
- Metformin inhibits the reaction [[Streptozocin co-treated with Dietary Fats] results in decreased expression of SOD1 protein] (PMID 35085591, 36999408)
- nifuroxazide inhibits the reaction [Streptozocin results in decreased activity of SOD1 protein] (PMID 29606028)
- Plant Extracts inhibits the reaction [Streptozocin results in decreased expression of SOD1 protein] (PMID 25037167)
- [Resveratrol co-treated with Streptozocin] results in decreased expression of and results in decreased activity of SOD1 protein (PMID 25905778)
- [Resveratrol co-treated with Streptozocin] results in decreased expression of SOD1 mRNA (PMID 25905778)
- Resveratrol inhibits the reaction [Streptozocin results in increased expression of SOD1 protein] (PMID 23786522)
- [Streptozocin co-treated with bisphenol A] results in decreased expression of SOD1 protein (PMID 35187753)
- [Streptozocin co-treated with Dietary Fats] results in decreased expression of SOD1 protein (PMID 35085591, 36999408)
- [Streptozocin co-treated with Niacinamide] results in increased expression of SOD1 protein (PMID 31081965)
- Streptozocin results in decreased expression of and results in decreased activity of SOD1 protein (PMID 24927960, 25905778)
- Trientine inhibits the reaction [Streptozocin results in decreased expression of and results in decreased activity of SOD1 protein] (PMID 24927960)
- Trientine inhibits the reaction [Streptozocin results in decreased expression of SOD1 protein] (PMID 19634143)
- arjunolic acid inhibits the reaction [Streptozocin results in decreased activity of SOD2 protein] (PMID 20053369)
